MIBiG BGC0000797: sphingan polysaccharide

Organism: Sphingomonas sp. S88 (NCBI taxon 46624)
Biosynthetic class: saccharide
Locus: U51197.1
Annotation: completeness unknown, quality questionable.

Compounds
sphingan polysaccharide: bioactivity: extracelluar capsule

Genes, in cluster order
spsG (AAC44055.1; 539 aa, - strand): unknown. predicted role: biosynthetic, additional; domains Wzy_C
spsS (AAC44056.1; 452 aa, - strand): unknown. predicted role: biosynthetic, additional; domains Polysacc_synt
spsR (AAC44057.1; 670 aa, - strand): unknown
spsQ (AAC44058.1; 315 aa, + strand): glycosyl transferase. predicted role: biosynthetic, additional; domains Glycos_transf_2
spsI (AAC44059.1; 300 aa, - strand): unknown
spsK (AAC44060.1; 352 aa, + strand): glycosyl transferase. predicted role: biosynthetic, additional; domain order PKS_Docking_Cterm
spsL (AAC44061.1; 288 aa, + strand): glycosyl transferase. predicted role: biosynthetic, additional; domains Glycos_transf_2
spsJ (AAC44062.1; 462 aa, - strand): unknown
spsF (AAC44063.1; 432 aa, + strand): unknown
spsD (AAC44064.1; 301 aa, + strand): unknown. predicted role: transport; domains Poly_export
spsC (AAC44065.1; 447 aa, + strand): unknown. predicted role: biosynthetic, additional
spsE (AAC44066.1; 235 aa, + strand): unknown. predicted role: biosynthetic, additional
AAC44067.1 (293 aa, + strand): unknown
AAC44068.1 (232 aa, + strand): unknown
atrD (AAC44069.1; 464 aa, - strand): unknown. predicted role: transport
atrB (AAC44070.1; 728 aa, - strand): unknown. predicted role: transport; domains Peptidase_C39
spsB (AAC44071.1; 470 aa, + strand): glucosyl-isoprenylphosphate transferase. predicted role: biosynthetic, additional; domains Bac_transf
rhsA (AAC44072.1; 292 aa, + strand): glucose-1-phosphate thymidylyltransferase. predicted role: biosynthetic, additional; domains NTP_transf_3
rhsC (AAC44073.1; 188 aa, + strand): dTDP-6-deoxy-D-glucose-3,5-epimerase. predicted role: biosynthetic, additional; domains dTDP_sugar_isom
rhsB (AAC44074.1; 353 aa, + strand): dTDP-D-glucose-4,6-dehydratase. predicted role: biosynthetic, additional; domain order NAD_binding_4
rhsD (AAC44075.1; 288 aa, + strand): dTDP-6-deoxy-L-mannose-dehydrogenase. predicted role: biosynthetic, additional; domains RmlD_sub_bind, Polysacc_synt_2
AAC44076.1 (270 aa, - strand): unknown
AAC44077.1 (318 aa, + strand): unknown. predicted role: transport

References: PMID 8626338